PET54 (SGD:S000003454)
Organism: Saccharomyces cerevisiae S288C
Type: Gene Ontology causal activity model

Annotated activities:
- PET54 has mRNA 5'-UTR binding [direct assay: PMID 18388132]
- PET54 acts in Group I intron splicing [direct assay: PMID 18388132]
- PET54 acts in positive regulation of mitochondrial translation [mutant phenotype: PMID 2548921]
- PET54 acts in mitochondrial mRNA processing [mutant phenotype: PMID 9341683]
- PET54 has pre-mRNA intronic binding [direct assay: PMID 18388132]
- PET54 has translation regulator activity [mutant phenotype: PMID 2548921]
Other statements:
- PET54 (located in mitochondrial inner membrane) [direct assay: PMID 8389363]
- PET54 (located in mitochondrial matrix) [direct assay: PMID 8389363]
- PET54 (located in mitochondrion) [high throughput direct assay: PMID 16823961]